Caption: Drugs targeting the TFIIH transcription/DNA repair complex. TFIIH is a 10-subunit complex composed of a core (In red; XPB, p62, p52, p44, p34 and TTDA) associated to the CAK (In blue; Cdk7, CycH and MAT1) through MAT1 and the XPD subunit (In green). Four enzymatic activities are found in TFIIH; XPB and XPD are 3′ to 5′ and 5′ to 3′ helicases, Cdk7 is a kinase, and p44 has been described as an E3 ubiquitin ligase in yeast. Triptolide (TPL) is a diterpenoid epoxide that is endogenously produced by the thunder god vine, Tripterygium wilfordii and which targets the ATPase activity of XPB. Minnelide is water soluble pro-drug of TPL synthesized at the University of Minnesota (Minnesota and triptolide) by adding a phosphate ester group. Spironolactone is a potassium-sparing diuretic that induced the specific degradation of XPB through the proteasome pathway. THZ1 is phenylaminopyrimidinyl-acrylamide compound that acts as a highly potent, selective, ATP-site directed, and irreversible inhibitor of CDK7
Paper: Is TFIIH the new Achilles heel of cancer cells?. Pietro Berico, et al. Transcription. 2018;9(1):47-51. PMC5791811, F1
Pathway figure: Drugs targeting the TFIIH transcription/DNA repair complex
